# NagC regulon

Organism: Vibrio parahaemolyticus RIMD 2210633
Source: RegPrecise 3
Regulator type: Transcription factor
Regulation mode: repressor (activator)
Size: 27 genes in 19 operons
Method: comparative genomics reconstruction; positions are relative to the first gene's start codon

Regulated operons:
- tfoX1. Site: CTTATTTTTCAACGTTAAGTATG at -151 (score 4.7). Genes: tfoX1 (VP1241): DNA transformation protein TfoX1 (Sxy).
- gapA-aldE. Site: GTTATCTTTAATCAGAAATTAAG at -39 (score 4.7). Genes: gapA (VP2157): NAD-dependent glyceraldehyde-3-phosphate dehydrogenase (EC 1.2.1.12); aldE (VP2158): Aldose 1-epimerase.
- grcA. Site: TATTTTTTATATTATCAAATAAA at -216 (score 5.1). Genes: grcA (VP0497): autonomous glycyl radical cofactor GrcA.
- glmU. Site: ATTATTTTTAGTTGGAAATTTAC at -97 (score 4.8). Genes: glmU (VP3067): N-acetylglucosamine-1-phosphate uridyltransferase (EC 2.7.7.23) / Glucosamine-1-phosphate N-acetyltransferase (EC 2.3.1.157).
- glgC-glgA. Site: TTTATTTAGCGTCAAAAAATAAG at -192 (score 5.3). Genes: glgC (VP1023): Glucose-1-phosphate adenylyltransferase (EC 2.7.7.27); glgA (VP1024): Glycogen synthase, ADP-glucose transglucosylase (EC 2.4.1.21).
- ybfM. Site: TATTTTTTTAGAAAAAAAATAAG at -209 (score 5.3). Genes: ybfM (VP0802): N-acetylglucosamine-regulated outer membrane porin.
- hex. Site: TTTATTTTACGCTTAGAAATAAC at -122 (score 5.4). Genes: hex (VP0755): Beta-hexosaminidase (EC 3.2.1.52).
- nagE1. Sites: ATTTTTTTGTATAATAAAATAAG at -199 (score 5.5); TTTAATTTGCGGAGCAAAATTAA at -105 (score 5). Genes: nagE1 (VP0831): PTS system, N-acetylglucosamine-specific IIB component (EC 2.7.1.69) / PTS system, N-acetylglucosamine-specific IIC component (EC 2.7.1.69).
- ptsG. Sites: GTAATTTTGTTACTAAAAATAAC at -321 (score 5.1); TTTTATTTACGCCTTAAAATTAA at -287 (score 5). Genes: ptsG (VP2046): PTS system, glucose-specific IIB component (EC 2.7.1.69) / PTS system, glucose-specific IIC component (EC 2.7.1.69).
- pyrG-eno. Site: TTTGATTTGAAGCAAAAAATAAA at -132 (score 5.1). Genes: pyrG (VP2562): CTP synthase (EC 6.3.4.2); eno (VP2561): Enolase (EC 4.2.1.11).
- nagA-nagC. Site: CTTATTTTATTATACAAAAAAAT at -313 (score 5.5). Genes: nagA (VP0829): N-acetylglucosamine-6-phosphate deacetylase (EC 3.5.1.25); nagC (VP0828): N-acetylglucosamine-6P-responsive transcriptional repressor NagC, ROK family.
- mcp2. Site: TTTATTTTGAGCAGTAAAATATA at -185 (score 5.2). Genes: mcp2 (VPA1651): N-acetylglucosamine regulated methyl-accepting chemotaxis protein.
- mcp. Site: CTTATTTCACGCTAAAAATTTAA at -148 (score 5.1). Genes: mcp (VP2629): N-acetylglucosamine regulated methyl-accepting chemotaxis protein.
- VP1029-tfoX. Site: CTTTTTTTTATTAAAAAAATAAC at -269 (score 5.3). Genes: VP1029: Hypothetical protein; tfoX (VP1028): DNA transformation protein TfoX.
- chi. Site: CATTTTTCTTGTGACAAAATGTG at -149 (score 4.3). Genes: chi (VP0619): Chitinase (EC 3.2.1.14).
- ptsH-ptsI-crr. Site: TTTATTTCTAGCTTCAAAATAAA at -208 (score 5.3). Genes: ptsH (VP0795): Phosphocarrier protein of PTS system; ptsI (VP0794): Phosphoenolpyruvate-protein phosphotransferase of PTS system (EC 2.7.3.9); crr (VP0793): PTS system, glucose-specific IIA component (EC 2.7.1.69).
- chiA. Site: AATTTTTTTTGACGAAAAAAAAC at -140 (score 5.1). Genes: chiA (VPA0055): Chitinase (EC 3.2.1.14).
- pgk-fbaA. Site: TTTATTTCAAGCCTTGAAATAAA at -128 (score 5.1). Genes: pgk (VP2600): Phosphoglycerate kinase (EC 2.7.2.3); fbaA (VP2599): Fructose-bisphosphate aldolase class II (EC 4.1.2.13).
- nagB. Sites: CTTAATTCAAGCCATAAATTTTA at -231 (score 4.6); CTTATTTTATAATGCGAATTAAT at -63 (score 5.4). Genes: nagB (VPA0038): Glucosamine-6-phosphate deaminase (EC 3.5.99.6).

Biological process: N-acetylglucosamine utilization
Effector: N-acetylglucosamine-6-phosphate
Regulator family: ROK
Regulator locus tag: VP0828
Regulog: NagC - Vibrionales
